Repair of oxidative DNA lesions by the MMR pathway
DNA Mismatch Repair and Oxidative DNA Damage: Implications for Cancer Biology and Treatment. Gemma Bridge, et al. Cancers (Basel). 2014 Sep;6(3):1597-1614. PMC4190558, F1

Repair of oxidative DNA lesions by the MMR pathway. Schematic representation of the hypothesised mechanisms of oxidative damage removal by MMR. ROS can induce lesions in the DNA, such as oxidation of guanine to 8-oxoG. These are recognised by MutSα which recruits MutL. The sliding clamp model of MMR proposes that the ternary MutSα/MutL complex moves along the DNA until it encounters RFC and PCNA bound to the 5' end of the daughter strand. RFC is consequently displaced which allows the recruitment EXO1 that mediates the degradation of the region containing the oxidative lesion. The resulting single-stranded gap is stabilised by the presence of RPA. Once the oxidative lesion is removed, EXO1 activity is no longer promoted by MutSα and is actually inhibited by MutL. A DNA polymerase (DNA Pol) synthesises new DNA to fill the gap and this is connected to the daughter strand by LIG1. The BER DNA glycosylase MUTYH has been shown to bind to MutSα via MSH6 whilst MutSα enhances the removal of 8-oxoG/A mismatched lesions by MUTYH. Tandem lesions of 8-oxoG and 5-hydroxyuracil within OCDLs may be recognised by MutSα, leading to the recruitment of EXO1 and removal of all or part of the lesion. PCNA is then loaded onto the resulting 3'OH ssDNA gap, possibly due to a direct interaction with MutSα. Rad6/Rad18 mediates the monoubiquitination of PCNA and MutSα is required for this process. Monoubiquitinated PCNA recruits DNA Polη, which synthesises new DNA across the damaged or undamaged template.

Automatic matches of the figure's words to Homo sapiens gene names (unchecked): MUTYH, EXO1, LIG1, PMS2, MSH2, MSH6, MLH1, MLH3, RAD18, PCNA
